MNXR149693: reaction in the MetaNetX namespace

Reaction: vitexin 2''-O-alpha-L-rhamnoside (MNXM726907) = vitexin (MNXM732941)
Not balanced or not checked.

The same reaction in each source database:
- KEGG R06823: Vitexin <=> Vitexin 2''-O-beta-L-rhamnoside
